UBL4A
Type: protein
Organism: Homo sapiens
Identifier: P11441
Protein name: Ubiquitin-like protein 4A

Curated causal relations that act on it:
- USP13 (Ubiquitin carboxyl-terminal hydrolase 13) up-regulates the activity of UBL4A by deubiquitination at Lys48 (QRLLFKGkALADGKR).
  Evidence (PMID 24424410; Homo sapiens, HEK-293 cell): USP13 and gp78 control ubiquitination of Ubl4A.These data suggest that USP13 and gp78 play antagonizing roles in regulation of Ubl4A ubiquitination: While gp78 assembles ubiquitin chains on Ubl4A, USP13 antagonizes this activity to limit Ubl4A ubiquitination.Ubiquitination of Ubl4A preferentially occurs on Lys48. We identify the Bag6 cofactor Ubl4A as a shared substrate of gp78 and USP13. USP13 depletion is associated with hyper-ubiquitination of Ubl4A and altered interaction between the Bag6 complex and its co-chaperone SGTA. Because the interaction of Ubl4A with SGTA is mediated by positively-charged residues in Ubl4A including Lys48 (Chartron et al., 2012; Xu et al., 2012), which happens to be the major ubiquitination site, the simplest model to explain reduced Bag6-SGTA interaction in USP13 knockdown cells is that ubiquitin conjugates on Ubl4A sterically hinder SGTA binding.
- AMFR (E3 ubiquitin-protein ligase AMFR) down-regulates the activity of UBL4A by polyubiquitination at Lys48 (QRLLFKGkALADGKR).
  Evidence (PMID 24424410; Homo sapiens, HEK-293 cell): USP13 and gp78 control ubiquitination of Ubl4A.These data suggest that USP13 and gp78 play antagonizing roles in regulation of Ubl4A ubiquitination: While gp78 assembles ubiquitin chains on Ubl4A, USP13 antagonizes this activity to limit Ubl4A ubiquitination.Ubiquitination of Ubl4A preferentially occurs on Lys48. We identify the Bag6 cofactor Ubl4A as a shared substrate of gp78 and USP13. USP13 depletion is associated with hyper-ubiquitination of Ubl4A and altered interaction between the Bag6 complex and its co-chaperone SGTA. Because the interaction of Ubl4A with SGTA is mediated by positively-charged residues in Ubl4A including Lys48 (Chartron et al., 2012; Xu et al., 2012), which happens to be the major ubiquitination site, the simplest model to explain reduced Bag6-SGTA interaction in USP13 knockdown cells is that ubiquitin conjugates on Ubl4A sterically hinder SGTA binding.